YNCO0021C (SGD:S000006766)
Organism: Saccharomyces cerevisiae S288C
Type: Gene Ontology causal activity model

Annotated activities:
- YNCO0021C acts in translational elongation [PMID 9023104]
- YNCO0021C has triplet codon-amino acid adaptor activity [PMID 9023104]
Other statements:
- YNCO0021C (located in cytosol) [PMID 9023104]